GTPase IMAP family member 6
KEGG ortholog K27762
Symbol: GIMAP6

Functional classification
  KEGG Orthology (KO) > Brite Hierarchies > Protein families: genetic information processing > Membrane trafficking
  Membrane trafficking > Autophagy > Other autophagy associated proteins > Others

Genes in model organisms
  Homo sapiens (human): GIMAP6
  Mus musculus (house mouse): Gimap6
  Rattus norvegicus (rat): Gimap6

References
  Krucken J et al. Comparative analysis of the human gimap gene cluster encoding a novel GTPase family. Gene 341:291-304 (2004) PMID:15474311
